DTTP biosynthesis in Streptococcus agalactiae serotype Ia (strain ATCC 27591 / A909 / CDC SS700)

Class: Pyrimidine metabolism

Member: Thymidylate synthase, gene thyA (SAK_1346), UniProt Q3K0J7, EC 2.1.1.45
  dUMP + (6R)-5,10-methylene-5,6,7,8-tetrahydrofolate = 7,8-dihydrofolate + dTMP [RHEA:12104]
  Location: Cytoplasm
  Evidence for the pathway: by sequence model
